Pathway figure: EV Biogenesis and Interaction With Recipient CellsExosome formation starts with endocytosis, a process in which the cell membrane is pinched inward and captures bioactive molecules, resulting in the formation of the endosome
Paper: Endothelial- and Immune Cell-Derived Extracellular Vesicles in the Regulation of Cardiovascular Health and Disease. Felix Jansen, et al. JACC Basic Transl Sci. 2017 Dec;2(6):790-807. PMC6059011, F1
Automatic matches of the figure's words to Homo sapiens gene names (unchecked): TSG101, RAB7A, ARF6, RAB27B, RAB27A, RAB31
Automatic matches of the figure's words to Mus musculus gene names (unchecked): Tsg101, Arf6, Rab27b, Rab27a, Rab31

Caption: EV Biogenesis and Interaction With Recipient CellsExosome formation starts with endocytosis, a process in which the cell membrane is pinched inward and captures bioactive molecules, resulting in the formation of the endosome. These molecules are sorted into smaller vesicles that bud from the perimeter membrane into the endosome lumen, forming vesicles; this leads to the multivesicular appearance of late endosomes and so they are also known as MVBs. From MSBs, exosome formation occurs by an ESCRT- and ceramide-dependent pathway. Cargo sorting into exosomes involves ESCRT and TSG101, ALIX, and Rab7a, and Rab27b. Exosomes are released into the extracellular space following the fusion of MVBs with the cell membrane, which is regulated by Rab27A, Rab11, and Rab31. Microvesicles are formed by the outward budding of the cell membrane, a process that is regulated by ARF6. Several routes of interaction between EVs and recipient cells have been described. First, EVs can directly activate target cell surface receptors. Second, EVs are able to transfer their biological content by membrane fusion with the recipient cell. Third, incorporation of EVs into target cells is mediated by endocytosis, pinocytosis, or phagocytosis. Using these interaction routes, EVs transfer their biological content containing nucleic acids such as mRNA, noncoding RNAs (microRNAs, long noncoding RNAs), proteins, cytokines, or bioactive lipids. mRNA = messenger RNA; MVB = multivesicular bodies.
